TPT1 (Homo sapiens): relations recorded in PhosphoSitePlus

TPT1 has its phosphorylation controlled by PLK1 [PMID 12167714, 17287340, 18669648, 20562096, 21983960, 23749302 and 9 more].